Kinetic measurements of one enzymatic reaction
Homo sapiens: carboxylesterase (EC 3.1.1.1), CES2 (O00748). Source: Substrate specificity of carboxylesterase isozymes and their contribution to hydrolase activity in human liver and small intestine (PMID 16837570).
  - forward direction; tissue small intestine; rate law Michaelis-Menten; recombinant; pH 7.4, 37 °C; Km(Benzocaine) 0.001198 ± 0.00014 M, concentration(Benzocaine) 1e-05 to 0.0005 M, Vmax 1.733e-08 ± 2e-09 mol s^-1 g^-1, Vmax/Km(Benzocaine) 1.45e-05 l g^-1 s^-1, concentration(unknown compound) 0.025 mg/ml
Homo sapiens: carboxylesterase (EC 3.1.1.1), CES1 (P23141). Source: Substrate specificity of carboxylesterase isozymes and their contribution to hydrolase activity in human liver and small intestine (PMID 16837570).
  - forward direction; tissue liver; rate law Michaelis-Menten; recombinant; pH 7.4, 37 °C; Vmax/Km(Benzocaine) 0.00137 l g^-1 s^-1, concentration(Benzocaine) 1e-05 to 0.0005 M, Km(Benzocaine) 0.000356 ± 1.81e-05 M, concentration(unknown compound) 0.045 mg/ml, Vmax 4.883e-07 ± 5.767e-08 mol s^-1 g^-1

Reaction: H2O + Benzocaine <-> Ethanol + 4-Aminobenzoate (SABIO-RK)